Disruption of Epidermal Growth Factor Receptor but Not EGF Blocks Follicle Activation in Zebrafish Ovary
Disruption of Epidermal Growth Factor Receptor but Not EGF Blocks Follicle Activation in Zebrafish Ovary. Yanlong Song, et al. Front Cell Dev Biol. 2021;9:750888. PMC8802807, F12

Hypothetical model on roles of EGFR signaling in controlling folliculogenesis in zebrafish. (A) Intrafollicular distribution of EGF family ligands and their receptor EGFR (Egfra) in the follicle (), suggesting an oocyte-to-follicle cell signaling pathway. (B) EGF ligands-EGFR signaling pathway plays an important role in controlling early follicle development in zebrafish especially follicle activation or PG-PV transition.

Candidate Danio rerio genes, from OCR of the figure and alias matching: egf, tgfa, btc
Candidate Homo sapiens genes, from OCR of the figure and alias matching: EGFR, EGF, TGFA, BTC, HBEGF
Candidate Mus musculus genes, from OCR of the figure and alias matching: Egfr, Egf, Tgfa, Btc, Hbegf
